# Excitatory amino acid transporter 3 (SLC1A1, UniProt P43005)

Organism: Homo sapiens

## Function
Transports L-glutamate and also L- and D-aspartate. Essential for terminating the postsynaptic action of glutamate by rapidly removing released glutamate from the synaptic cleft. Acts as a symport by cotransporting sodium. Negatively regulated by ARL6IP5

## Transport
L-Amino acid: Extracellular Space => Cytosol; Sodium: Extracellular Space => Cytosol; transporter in Cell Membrane
D-Serine: Neuron, Cytosol => Neuron, Extracellular Space; transporter in Neuron, Cell Membrane
D-Serine: Nervous System, Glial cell, Extracellular Space => Nervous System, Glial cell, Cytoplasm; transporter in Neuron, Cell Membrane